Type: synthetic organic, approved drug

Targets:
α1A-adrenoceptor [ADRA1A] (antagonist; pKi 8.4; human; PMID 32608144)
β1-adrenoceptor [ADRB1] (agonist, partial agonist; pKi 8.7-9.8; human; PMID 15655528, 10411574, 28400472, 25324048, 21865315, 24250787, 40887869, 41485077)
β1-adrenoceptor [ADRB1] (agonist, partial agonist; pA2 9.3-9.9; human; PMID 15716385, 12761341, 24608857, 24250787)
β1-adrenoceptor [ADRB1] (agonist, partial agonist; pEC50 7.6-9.2; human; PMID 12761341, 21865315, 41485077)
β1-adrenoceptor [Adrb1] (antagonist, partial agonist; pKi 9.4; rat; PMID 28400472)
β1-adrenoceptor [ADRB1] (antagonist, partial agonist, non-selective; pKi 8.7-9.8; human; PMID 15655528, 10411574, 28400472, 21865315, 24250787, 10372227, 40887869, 41485077)
β1-adrenoceptor [ADRB1] (antagonist, partial agonist; pA2 9.3-9.9; human; PMID 12761341, 24608857, 24250787)
β2-adrenoceptor [ADRB2] (agonist, partial agonist; pEC50 9.1-9.4; human; PMID 14645666, 41485077)
β2-adrenoceptor [ADRB2] (agonist, partial agonist; pKi 9.4-10.6; human; PMID 15655528, 10411574, 28400472, 10372227, 40887869, 41485077)
β2-adrenoceptor [ADRB2] (antagonist, partial agonist; pA2 10.6; human; PMID 28400472)
β2-adrenoceptor [Adrb2] (antagonist, partial agonist; pKi 9.7; rat; PMID 28400472)
β2-adrenoceptor [ADRB2] (antagonist, partial agonist, non-selective; pKi 9.4-10.6; human; PMID 15655528, 10411574, 28400472, 21865315, 10372227, 40887869, 41485077)
β3-adrenoceptor [ADRB3] (agonist, partial agonist; pEC50 6.1-7.2; human; PMID 16129733)
β3-adrenoceptor [ADRB3] (agonist, partial agonist; pKi 8.3-9.4; human; PMID 15655528, 10411574, 28400472)
β3-adrenoceptor [ADRB3] (antagonist, partial agonist; pKi 8.3-9.4; human; PMID 15655528, 10411574, 28400472)
RyR2 [RYR2] (inhibitor, inhibition; pIC50 4.8; human; PMID 24124794)

Ligand: carvedilol